Pathway: LPS lipid A biosynthesis
Organism: Burkholderia pseudomallei (strain 1106a)

Class: Bacterial outer membrane biogenesis

Member: Bifunctional protein GlmU, gene glmU (BURPS1106A_0337), UniProt A3NQK0, EC 2.7.7.23, 2.3.1.157
  alpha-D-glucosamine 1-phosphate + acetyl-CoA = N-acetyl-alpha-D-glucosamine 1-phosphate + CoA + H(+) [RHEA:13725]
  N-acetyl-alpha-D-glucosamine 1-phosphate + UTP + H(+) = UDP-N-acetyl-alpha-D-glucosamine + diphosphate [RHEA:13509]
  Cofactors: Mg(2+)
  Location: Cytoplasm
  Function: Catalyzes the last two sequential reactions in the de novo biosynthetic pathway for UDP-N-acetylglucosamine (UDP-GlcNAc). The C-terminal domain catalyzes the transfer of acetyl group from acetyl coenzyme A to glucosamine-1-phosphate (GlcN-1-P) to produce N-acetylglucosamine-1-phosphate (GlcNAc-1-P), which is converted into UDP-GlcNAc by the transfer of uridine 5-monophosphate (from uridine 5-triphosphate), a reaction catalyzed by the N-terminal domain.
  Evidence for the pathway: by sequence model
Member: Lipid-A-disaccharide synthase, gene lpxB (BURPS1106A_2479), UniProt A3NWL7, EC 2.4.1.182
  a lipid X + a UDP-2-N,3-O-bis[(3R)-3-hydroxyacyl]-alpha-D-glucosamine = a lipid A disaccharide + UDP + H(+) [RHEA:67828]
  Evidence for the pathway: by sequence model
Member: UDP-3-O-acylglucosamine N-acyltransferase, gene lpxD (BURPS1106A_2482), UniProt A3NWM0, EC 2.3.1.191
  a UDP-3-O-[(3R)-3-hydroxyacyl]-alpha-D-glucosamine + a (3R)-hydroxyacyl-[ACP] = a UDP-2-N,3-O-bis[(3R)-3-hydroxyacyl]-alpha-D-glucosamine + holo-[ACP] + H(+) [RHEA:53836]
  Function: Catalyzes the N-acylation of UDP-3-O-acylglucosamine using 3-hydroxyacyl-ACP as the acyl donor. Is involved in the biosynthesis of lipid A, a phosphorylated glycolipid that anchors the lipopolysaccharide to the outer membrane of the cell.
  Evidence for the pathway: by sequence model
